Oxidative stress response
Organism: Danio rerio. WikiPathways WP1372.
This pathway was inferred from Homo sapiens pathway WP408(r21540)] with a 58% conversion rate.
Classified as: oxidative stress response pathway

Oxidative stress represents an imbalance between the production and manifestation of reactive oxygen species and a biological system's ability to readily detoxify the reactive intermediates or to repair the resulting damage. Disturbances in the normal redox state of tissues can cause toxic effects through the production of peroxides and free radicals that damage all components of the cell, including proteins, lipids, and DNA. Some reactive oxidative species can even act as messengers through a phenomenon called redox signaling.
In humans, oxidative stress is involved in many diseases. Examples include sickle cell disease,[1] atherosclerosis, Parkinson's disease, heart failure, myocardial infarction, Alzheimer's disease, schizophrenia, bipolar disorder, fragile X syndrome[2] and chronic fatigue syndrome, but short-term oxidative stress may also be important in prevention of aging by induction of a process named mitohormesis.[3] Reactive oxygen species can be beneficial, as they are used by the immune system as a way to attack and kill pathogens.
Source: Wikipedia

Steps of the pathway (the order is not curated; it follows the arrows of the diagram):
1. Reactive Oxygen Species -> (mapk10, mapk14a)
2. Repression of ROS- producing systems -> (cyba, xdh, MAOA) + LOC555669 (nfixa)
3. (mapk10, mapk14a) -> Activation
4. Activation -> (fos (fosab), JUNB (junba)) + (sp1, NFKB1, Nrf2)
5. (fos (fosab), JUNB (junba)) -> NFKB1 (dashed line)
6. Adaptive response -> Activation
7. LOC555669 (nfixa) -> cyp1a
8. (sp1, NFKB1, Nrf2) -> (hmox1 (hmox1a), GPX1a, GPX3, UGT1A6, nqo1, GPX1b)
9. fos (fosab) -> (hmox1 (hmox1a), GPX1a, GPX3, UGT1A6, nqo1, GPX1b) (dashed line)

Also drawn, without a connecting line: (MGST1 (mgst1.1), sod2, GSTT1b, si:dkey-117m1.6 (sod3b), zgc:110010 (gsr), sod1, GSTT1a); (MT1X, gclc, TXNRD2 (txnrd2.2), cat, TXNRD1 (txnrd3), txn2)

Gene products (29): mgst1.1, sp1, sod2, nfkb1, nfixa, mapk10, gclc, hmox1a, mapk14a, cyba, txnrd2.2, fosab, cat, cyp1a, junba, gstt1b, sod3b, gpx1a, xdh, txnrd3, gpx3, ugt1a6, maoa, gsr, txn2, nqo1, sod1, gpx1b, gstt1a

Diagram labels: Stress-regulated MAP kinase; Inhibition of oxidases; TF inhibition; Immediate-early gene induction; TF activation; Repression; Induction of antioxidant genes
Notes on components:
- cyba: Probe set ID: u18729